MNXR119489: reaction in the MetaNetX namespace

Reaction: didemethylasterriquinone D + 2 diphosphate + H(+) + 2 AMP = 2 indole-3-pyruvate + 2 ATP
Mass and charge balanced.
Compounds:
- didemethylasterriquinone D (MNXM1100722; chebi:192553), C22H13N2O4, charge -1, SMILES O=C1C(O)=C(C2=CNC3=CC=CC=C32)C(=O)C([O-])=C1C1=CNC2=CC=CC=C21
- diphosphate (MNXM11; chebi:33019), HO7P2, charge -3, SMILES [H]OP(=O)([O-])OP(=O)([O-])[O-]
- H(+) (MNXM1; mnx:PROTON), H, charge 1, SMILES [H+]
- AMP (MNXM728294; chebi:456215), C10H12N5O7P, charge -2, SMILES NC1=NC=NC2=C1N=CN2[C@@H]1O[C@H](COP(=O)([O-])[O-])[C@@H](O)[C@H]1O
- indole-3-pyruvate (MNXM315; chebi:17640), C11H8NO3, charge -1, SMILES O=C([O-])C(=O)CC1=CNC2=C1C=CC=C2
- ATP (MNXM3; chebi:30616), C10H12N5O13P3, charge -4, SMILES NC1=NC=NC2=C1N=CN2[C@@H]1O[C@H](COP(=O)([O-])OP(=O)([O-])OP(=O)([O-])[O-])[C@@H](O)[C@H]1O

The same reaction in each source database:
- MetaCyc RXN-15608: 2 (indol-3-yl)pyruvate + 2 ATP => didemethylasterriquinone D + 2 AMP + 2 diphosphate
- Rhea 72975: 2 indole-3-pyruvate + 2 ATP = didemethylasterriquinone D + 2 AMP + 2 diphosphate + H(+)
- ModelSEED rxn40684: 2 ATP + 2 Indolepyruvate = 2 PPi + 2 AMP + 3 H+ + 3,6-dihydroxy-2,5-diindol-3'-yl-1,4-benzoquinone
